aspirochlorine biosynthesis cytochrome P450 monooxygenase
KEGG ortholog K23320
Symbol: ACLB
EC: 1.-.-.-

[Functional classification]
KEGG Orthology (KO) > Not Included in Pathway or Brite > Unclassified: metabolism > Enzymes with EC numbers

[References]
Chankhamjon P et al. Biosynthesis of the halogenated mycotoxin aspirochlorine in koji mold involves a cryptic amino acid conversion. Angew Chem Int Ed Engl 53:13409-13 (2014) PMID:25302411
